# HCN2 channel complex
Organism: Mus musculus
Complex Portal accession: CPX-142
Also called: Potassium/sodium hyperpolarization-activated cyclic nucleotide-gated channel 2 tetramer; K/Na hyperpolarization-activated cyclic nucleotide-gated channel 2 tetramer
Assembly: Homotetramer

Hyperpolarization-activated cyclic nucleotide-gated (HCN) ion channel that is dually activated by hyperpolarization and binding of cAMP to their cyclic nucleotide binding domain (CNBD) thereby releasing the tonic inhibition exerted by the cytoplasmic CNBD on the channel pore. Exhibits weak selectivity for potassium over sodium ions and contributes to the native pacemaker currents in heart (If) and in neurons (Ih). Together with HCN4 (O70507, CPX-139), HCN2 is the dominant form of HCN expressed in the heart. Produces a large instantaneous current. Modulated by intracellular chloride ions and pH; acidic pH shifts the activation to more negative voltages. Contrary to other ion-gated channels, HCN channels do not require an accessory unit but depolarisation activity is affected by optional accessory proteins such as TRIP8b (Pex5l, Q8C437) or lipids such as phosphatidylinositol-4,5-biphosphate.

Properties: Each Hcn2 subunit contains a transmembrane domain (TMD), similar to other voltage-gated K+ channels, and a C-terminal cyclic nucleotide binding domain (CNBD). Tetramerisation and cAMP binding is both facilitated through the C-terminal linker (between the last TMD and the CNBD) and the CNBD itself.

Gene Ontology: inward rectifier potassium channel activity (GO:0005242); intracellular cAMP activated cation channel activity (GO:0005222); HCN channel complex (GO:0098855); voltage-gated sodium channel activity (GO:0005248); regulation of SA node cell action potential (GO:0098907); regulation of membrane depolarization (GO:0003254); regulation of heart rate by cardiac conduction (GO:0086091); cellular response to cAMP (GO:0071320); regulation of cation channel activity (GO:2001257); potassium ion import across plasma membrane (GO:1990573); sodium ion import across plasma membrane (GO:0098719)

Components:
1. 3',5'-cyclic AMP (CHEBI:17489), 4 copies
2. Hcn2 (Potassium/sodium hyperpolarization-activated cyclic nucleotide-gated channel 2, UniProt O88703), 4 copies

Ligands: Potassium ion (K+, CHEBI:29103); Sodium ion (Na+, CHEBI:29101)
Rhea reactions: RHEA:29463, RHEA:28747, RHEA:34963
PDB structures: 1q3e, 1q43, 2q0a, 3etq, 3ffq, 3bpz, 1q5o
Evidence: physical interaction evidence used in manual assertion (ECO:0000353)
References: PMID 20829353, PMID 22006928, PMID 12968185, PMID 19181406, PMID 25580535, PMID 19555650, PMID 17178405